Tritolyl Phosphates
Danio rerio, Comparative Toxicogenomics Database, MeSH D014317

Tritolyl Phosphates binds to protein:
- rxrba (PMID 30090361)
